Possible Homo sapiens genes, matched automatically to the figure's text: PTS, GAL, TBP, NOD2

Caption: Glc is oxidized to pyruvate via the Embden-Meyerhof-Parnas pathway (Glycolysis, orange box). Homolactic fermentation reduces pyruvate into lactate, whereas mixed-acid fermentation leads to other products, such as formate, acetate and ethanol (Pyruvate metabolism, yellow box). Gal is converted to G6P by the Leloir pathway (light pink box) and to dihydroxyacetone phosphate or glyceraldehyde 3-phosphate by the tagatose 6-phosphate pathway (light orange box). Pathways for capsule, peptidoglycan and phosphorylcholine biosynthesis are shown in light blue, light purple and light green boxes, respectively. Putative and functional characterized genes encoding depicted metabolic steps are shown in white boxes. Proposed pathways were reconstructed based on genome information (http://www.ncbi.nlm.nih.gov/genomes/lproks.cgi), literature and database surveys (KEGG, MetaCyc). Gene annotation downloaded from NCBI: galM, aldose 1-epimerase; galK, galactokinase; galE-1, UDP-glucose 4-epimerase; galT-2, galactose 1-phosphate uridylyltransferase; pgm, phosphoglucomutase/phosphomannomutase family protein; galU, UTP-glucose 1-phosphate uridylyltransferase; cps2L, glucose 1-phosphate thymidylyltransferase; cps2K, UDP-glucose 6-dehydrogenase, putative; rfbC, dTDP-4-dehydrorhamnose 3,5-epimerase, putative; rfbB, dTDP-glucose 4,6-dehydratase; rfbD, dTDP-4-dehydrorhamnose reductase; gki, glucokinase; pgi, glucose 6-phosphate isomerase; pfkA, 6-phosphofructokinase; fba, fructose bisphosphate aldolase; tpiA, triosephosphate isomerase; gap, glyceraldehyde-3-phosphate dehydrogenase; pgk, phosphogltcerate kinase; gpmA, phosphoglyceromutase; eno, phosphopyruvate hydratase; pyk, pyruvate kinase; lacA, galactose 6-phosphate isomerase subunit LacA; lacB, galactose 6-phosphate isomerase subunit LacB; lacC, tagatose 6-phosphate kinase; lacD, tagatose 1,6-diphosphate aldolase; ldh, L-lactate dehydrogenase; lctO, lactate oxidase; spxB, pyruvate oxidase; ackA, acetate kinase; pta, phosphotransacetylase; pfl, pyruvate formate-lyase; adh (spd_1834), bifunctional acetaldehyde-CoA/alcohol dehydrogenase; glmS, D-fructose 6-phosphate amidotransferase; glmU, UDP-N-acetylglucosamine pyrophosphorylase; murA-1 and murA-2, UDP-N-acetylglucosamine 1-carboxyvinyltransferase; murB, UDP-N-acetylenolpyruvoylglucosamine reductase; murC, UDP-N-acetylmuramate-L-alanine ligase; murD, UDP-N-acetylmuramoyl-L-alanyl-D-glutamate synthetase; murE, UDP-N-acetylmuramoylalanyl-D-glutamate-2,6-diaminopimelate ligase; murF, UDP-N-acetylmuramoylalanyl-D-glutamyl-2, 6-diaminopimelate–D-alanyl-D-alanyl ligase; tarJ (spd_1126), alcohol dehydrogenase, zinc-containing or TarJ; tarI (spd_1127), 2-C-methyl-D-erythritol 4-phosphate cytidylyltransferase or TarI; licB, protein LicB; pck, choline kinase or LicA; licC, CTP:phosphocholine cytidylyltransferase; LicD1, phosphotransferase LicD1; LicD2, phosphotransferase LicD2.
Paper: CcpA Ensures Optimal Metabolic Fitness of Streptococcus pneumoniae . Sandra M. Carvalho, et al. PLoS One. 2011;6(10):e26707. PMC3198803, F5
Pathway figure: CcpA Ensures Optimal Metabolic Fitness of Streptococcus pneumoniae
